Signed pathway graph from BioCarta. Organism: Homo sapiens.

PIP2 activates or gives rise to (+) PIP3; IP3; DAG
IP3 activates or gives rise to (+) Ca2+
Ca2+ activates or gives rise to (+) PKC
GTP activates or gives rise to (+) HRAS; GDP
HRAS activates or gives rise to (+) HRAS; GDP
CaM/Ca ++ is a complex of CaM, Ca2+
CaM/Ca ++ activates or gives rise to (+) NOS3
HIF-1-alpha/ARNT activates transcription of (+) VEGF
HSPCA activates or gives rise to (+) NOS3
L-arginine activates or gives rise to (+) L-citrulline
PAS activates transcription of (+) VEGF
VHL represses transcription of (-) VEGF
VEGF/VEGF R is a complex of VEGF R, VEGF
VEGF/VEGF R activates or gives rise to (+) PLCG1; PI3K; SHC/GRB2/SOS-1; FAK/p130CAS/SRC/CSK/paxillin/actin
FAK/p130CAS/SRC/CSK/paxillin/actin promotes (+) cell migration (process)
SHC/GRB2/SOS-1 activates or gives rise to (+) GDP
PI3K activates or gives rise to (+) PIP3
PIP3 activates or gives rise to (+) PDPK1
PDPK1 activates or gives rise to (+) AKT1
PLCG1 activates or gives rise to (+) DAG
DAG activates or gives rise to (+) PKC
bradykinin/Bradykinin receptor B2 inhibits (-) NOS3
NOS3 is released or formed from AKT1, CaM/Ca ++, NOS III/Caveolin-1
NOS3 activates or gives rise to (+) L-citrulline
NOS3 activates transcription of (+) NO

Genes (13): AKT1, ARNT, CALM3, CSK, GRB2, HRAS, NOS3, PDPK1, PLCG1, PRRT2, SRC, VEGFA, VHL

Pathway: vegf hypoxia and angiogenesis